Complex: Creb1-Crebbp-Rbbp4 complex
Organism: Mus musculus
Source: CORUM 5.0

Subunits:
- Creb1
- Crebbp
- Rbbp4